Naringenin 7-O-beta-D-glucoside
KEGG compound C09099
Also called: Prunin

[Properties]
  Formula: C21H22O10
  Exact mass: 434.1213
  Mol weight: 434.39

[Reactions]
  UDP-glucose + Naringenin <=> UDP + Naringenin 7-O-beta-D-glucoside (R02897, EC 2.4.1.185)
  Naringenin 7-O-beta-D-glucoside + UDP-L-rhamnose <=> Naringin + UDP (R06820, EC 2.4.1.236)
  Naringin + H2O <=> Naringenin 7-O-beta-D-glucoside + beta-L-Rhamnose (R13064, EC 3.2.1.40)
  Naringenin 7-O-beta-D-glucoside + H2O <=> Naringenin + beta-D-Glucose (R13081, EC 3.2.1.21)

[Pathways]
  Flavonoid biosynthesis (map00941)
  Degradation of flavonoids (map00946)
  Metabolic pathways (map01100)

[Classification]
  Lipids > PK  Polyketides > PK12 Flavonoids > PK1214 Flavanones
  Phytochemical compounds > Flavonoids > Flavonoids > Flavanones
  Glycosides > O-glycosides > Flavonoid glycosides > Flavanones
  Dietary phytochemicals [br08012.html] > Flavonoids

[Cross-references]
  CAS: 529-55-5
  PubChem: 11291
  LIPIDMAPS: LMPK12140237
  KNApSAcK: C00000998
  NIKKAJI: J182.295K
